Organism: Pseudomonas fluorescens (strain ATCC BAA-477 / NRRL B-23932 / Pf-5)

Sub-pathway: L-kynurenine from L-tryptophan
Step 1 of 2: Tryptophan 2,3-dioxygenase, gene kynA (PFL_0753), UniProt Q4KIP3, EC 1.13.11.11
  L-tryptophan + O2 = N-formyl-L-kynurenine [RHEA:24536]
  Cofactors: heme
  Evidence for the pathway: by sequence model
Step 2 of 2: Kynurenine formamidase, gene kynB (PFL_0752), UniProt Q4KIP4, EC 3.5.1.9
  N-formyl-L-kynurenine + H2O = L-kynurenine + formate + H(+) [RHEA:13009]
  Cofactors: Zn(2+)
  Evidence for the pathway: by sequence model

Pathway: L-tryptophan degradation via kynurenine pathway (amino-acid degradation) in Pseudomonas fluorescens (strain ATCC BAA-477 / NRRL B-23932 / Pf-5).
